MNXR176322: RXN-1224.c

Reaction: UDP (MNXM1102128) + H(+) (MNXM1) + SULFOQUINOVOSYLDIACYLGLYCEROL (MNXM727060) = DIACYLGLYCEROL (MNXM1108365) + UDP-alpha-D-6-sulfoquinovose (MNXM3379)
Mass and charge balanced.

The same reaction in each source database:
- ModelSEED rxn22649 (RXN-1224.c): UDP-6-sulfoquinovose + DIACYLGLYCEROL = UDP + SULFOQUINOVOSYLDIACYLGLYCEROL
- ModelSEED rxn22650 (RXN-1224.d): UDP-6-sulfoquinovose + DIACYLGLYCEROL = UDP + SULFOQUINOVOSYLDIACYLGLYCEROL
